# dTDP-3-amino-3,6-dideoxy-alpha-D-galactopyranose
KEGG compound C19947

[Properties]
Formula: C16H27N3O14P2
Exact mass: 547.0968
Mol weight: 547.34

[Reactions]
dTDP-3-amino-3,6-dideoxy-alpha-D-galactopyranose + 2 S-Adenosyl-L-methionine <=> dTDP-3-dimethylamino-3,6-dideoxy-alpha-D-galactopyranose + 2 S-Adenosyl-L-homocysteine (R09821, EC 2.1.1.236)
dTDP-3-amino-3,6-dideoxy-alpha-D-galactopyranose + 2-Oxoglutarate <=> dTDP-3-dehydro-6-deoxy-alpha-D-galactopyranose + L-Glutamate (R09824, EC 2.6.1.90)
Acetyl-CoA + dTDP-3-amino-3,6-dideoxy-alpha-D-galactopyranose <=> CoA + dTDP-3-acetamido-3,6-dideoxy-alpha-D-galactopyranose (R09873, EC 2.3.1.197)

[Pathways]
Polyketide sugar unit biosynthesis (map00523)
O-Antigen nucleotide sugar biosynthesis (map00541)
Metabolic pathways (map01100)
Biosynthesis of secondary metabolites (map01110)
Biosynthesis of nucleotide sugars (map01250)

[Modules]
dTDP-D-Fuc3NAc biosynthesis, Glc-1P => dTDP-D-Fuc3NAc (M01023)

[Classification]
Nucleotide sugars [br08020.html] > Monosaccharides vs nucleotides

[Cross-references]
PubChem: 135626413
PDB-CCD: T3F[PDBj]
